MNXR130966: 3(or 17)beta-hydroxysteroid dehydrogenase

Reaction: NADH + 6-tert-Butyl-2,3-epoxy-5-cyclohexene-1,4-dione + H(+) = 6-tert-Butyl-2,3-epoxy-4-hydroxy-5-cyclohexene-1-one + NAD(+)
Mass and charge balanced.
Compounds:
- NADH (MNXM10; chebi:57945), C21H27N7O14P2, charge -2, SMILES NC(=O)C1=CN([C@@H]2O[C@H](COP(=O)([O-])OP(=O)([O-])OC[C@H]3O[C@@H](N4C=NC5=C4N=CN=C5N)[C@H](O)[C@@H]3O)[C@@H](O)[C@H]2O)C=CC1
- 6-tert-Butyl-2,3-epoxy-5-cyclohexene-1,4-dione (MNXM162809; sabiorkM:26684), C10H12O3, charge 0, SMILES CC(C)(C)C1=CC(=O)C2OC2C1=O
- H(+) (MNXM1; mnx:PROTON), H, charge 1, SMILES [H+]
- 6-tert-Butyl-2,3-epoxy-4-hydroxy-5-cyclohexene-1-one (MNXM164380; sabiorkM:27250), C10H14O3, charge 0, SMILES CC(C)(C)C1=C[C@@H](O)[C@H]2O[C@H]2C1=O
- NAD(+) (MNXM8; chebi:57540), C21H26N7O14P2, charge -1, SMILES NC(=O)C1=CC=C[N+]([C@@H]2O[C@H](COP(=O)([O-])OP(=O)([O-])OC[C@H]3O[C@@H](N4C=NC5=C4N=CN=C5N)[C@H](O)[C@@H]3O)[C@@H](O)[C@H]2O)=C1
EC numbers: 1.1.1.51 (3(or 17)beta-hydroxysteroid dehydrogenase)

The same reaction in each source database:
- SABIO-RK 11973: NADH + H+ + 6-tert-Butyl-2,3-epoxy-5-cyclohexene-1,4-dione = NAD+ + 6-tert-Butyl-2,3-epoxy-4-hydroxy-5-cyclohexene-1-one
